A KEGG ortholog group

[Functional classification]
- KEGG Orthology (KO) > Not Included in Pathway or Brite > Unclassified: metabolism > Cofactor metabolism

Name of this ortholog: putative kinase
KEGG ortholog K02173
Symbol: yggC

[Genes in model organisms]
- Escherichia coli K-12 MG1655: yggC

[Cross-references]
- COG: COG1072
